Organism: Homo sapiens

Receptors in cell-cell communication lists:
NR1H4 (Bile acid receptor): listed by CellPhoneDB v5; Signaling by Steroids; ligand-receptor

Ligand: 22Hydroxycholesterol (made or released through CYP3A4)